Regulator: FLNA
Type: protein
Organism: Homo sapiens
Identifier: P21333
Protein name: Filamin-A

Targets:
1. FLNA up-regulates the activity of MAPK8 (indirect). PMID 18667433
2. FLNA stabilizes F-actin_assembly (phenotype) by binding. PMID 11706047
3. FLNA up-regulates the activity of KCND2 by binding. PMID 11102480
4. FLNA up-regulates the activity of MAP2K4 by binding. PMID 20156194
5. FLNA up-regulates MAP2K4 by binding. PMID 9006895
6. FLNA up-regulates the activity of MAP2K7 by binding. PMID 20156194